RHEA:81135: hancockiamide H + (E)-cinnamate + ATP = hancockiamide G + AMP + diphosphate

Left side:
- hancockiamide H [hancockiamide H (1+)]: CHEBI:231794; formula C20H25N2O3, charge 1; SMILES COc1cc(C[C@H]2C[NH2+][C@@H](Cc3ccccc3)CN2)cc2c1OCO2
- (E)-cinnamate [trans-cinnamate]: CHEBI:15669; formula C9H7O2, charge -1; SMILES O=C([O-])/C=C/c1ccccc1
- ATP [ATP(4−)]: CHEBI:30616; formula C10H12N5O13P3, charge -4; SMILES Nc1ncnc2c1ncn2[C@@H]1O[C@H](COP(=O)([O-])OP(=O)([O-])OP(=O)([O-])[O-])[C@@H](O)[C@H]1O
Right side:
- hancockiamide G [hancockiamide G (1+)]: CHEBI:231789; formula C29H31N2O4, charge 1; SMILES COc1cc(C[C@H]2C[NH2+][C@@H](Cc3ccccc3)CN2C(=O)/C=C/c2ccccc2)cc2c1OCO2
- AMP [adenosine 5'-monophosphate(2−)]: CHEBI:456215; formula C10H12N5O7P, charge -2; SMILES Nc1ncnc2c1ncn2[C@@H]1O[C@H](COP(=O)([O-])[O-])[C@@H](O)[C@H]1O
- diphosphate [diphosphate(3−)]: CHEBI:33019; formula HO7P2, charge -3; SMILES O=P([O-])([O-])OP(=O)([O-])O
Reaction SMILES (left to right): COC1=C2OCOC2=CC(C[C@H]2C[NH2+][C@@H](CC3=CC=CC=C3)CN2)=C1.O=C([O-])/C=C/C1=CC=CC=C1.NC1=NC=NC2=C1N=CN2[C@@H]1O[C@H](COP(=O)([O-])OP(=O)([O-])OP(=O)([O-])[O-])[C@@H](O)[C@H]1O>>COC1=C2\OCO\C2=C/C(C[C@H]2C[NH2+][C@@H](CC3=CC=CC=C3)CN2C(=O)/C=C/C2=CC=CC=C2)=C\1.NC1=NC=NC2=C1N=CN2[C@@H]1O[C@H](COP(=O)([O-])[O-])[C@@H](O)[C@H]1O.O=P([O-])([O-])OP(=O)([O-])O
Status: approved, chemically balanced.

Enzymes curated in Swiss-Prot (1 proteins, 1 organisms):
- Aspergillus hancockii: Nonribosomal peptide synthetase hkm11 (P0DUL9; physiological direction left-to-right; experimental; PMID:33242032)

Literature: PMID:33242032
